Organism: Chlamydia felis (strain Fe/C-56) (Chlamydophila felis)

Sub-pathway: L-tryptophan from chorismate
Step 2 of 5: Anthranilate phosphoribosyltransferase, gene trpD (CF0439), UniProt Q254S7, EC 2.4.2.18
  N-(5-phospho-beta-D-ribosyl)anthranilate + diphosphate = 5-phospho-alpha-D-ribose 1-diphosphate + anthranilate [RHEA:11768]
  Cofactors: Mg(2+)
  Evidence for the pathway: by sequence model
Step 3 of 5: N-(5'-phosphoribosyl)anthranilate isomerase, gene trpF (CF0437), UniProt Q254S9, EC 5.3.1.24
  N-(5-phospho-beta-D-ribosyl)anthranilate = 1-(2-carboxyphenylamino)-1-deoxy-D-ribulose 5-phosphate [RHEA:21540]
  Evidence for the pathway: by sequence model
Step 5 of 5: Tryptophan synthase alpha chain, gene trpA (CF0435), UniProt Q254T1, EC 4.2.1.20
  (1S,2R)-1-C-(indol-3-yl)glycerol 3-phosphate + L-serine = D-glyceraldehyde 3-phosphate + L-tryptophan + H2O [RHEA:10532]
  Evidence for the pathway: by sequence model

Pathway: L-tryptophan biosynthesis (amino-acid biosynthesis) in Chlamydia felis (strain Fe/C-56) (Chlamydophila felis).
